Relationship between gut microbiota/metabolites and energy metabolism in KRAS pathway
Modulation of gut microbiota in targeted cancer therapy: insights on the EGFR/VEGF/KRAS pathways. Li Gong, et al. Cancer Biol Med. 2024 Dec 15;21(12). PMC11745089, F3

Relationship between gut microbiota/metabolites and energy metabolism in KRAS pathway. (A) Intake of dietary fiber can increase Prevotella levels, potentially improving glucose metabolism and mitigating glucose intolerance. (B) Cancers with KRAS mutations exhibit upregulated GLUT1 expression. Glycolysis produces ATP and NADH, which are crucial for PARP-mediated DNA repair and for supplying energy to efflux pumps that eliminate harmful substances. (C) Trans-10,cis-12 CLA downregulates PPAR-γ and activates the mTOR pathway, thereby modulating lipid metabolism. ATP, adenosine triphosphate; NADH, nicotinamide adenine dinucleotide; PARP, poly (ADP-ribose) polymerase; PPAR-γ, peroxisome proliferator-activated receptor gamma; GLUT1, glucose transporter-1

Possible Homo sapiens genes, matched automatically to the figure's text: SELPLG, SLC2A1, KRAS, NRAS, ATP8A2, PARP1, COL11A2, PARP2, PARP3, PARP4, PARP6, PARP8, PARP9, PARP10, PARP11, PARP12, PARP14, PARP15, PARP16, TNKS, TNKS2, TIPARP, MTOR
